4-hydroxyphenylacetate 1-monooxygenase
Rhea reaction RHEA:15157

Enzyme classification: EC 1.14.13.18, 4-hydroxyphenylacetate 1-monooxygenase
Equation: 4-hydroxyphenylacetate + NADPH + O2 + H(+) = homogentisate + NADP(+) + H2O
Left side:
- 4-hydroxyphenylacetate: CHEBI:48999; formula C8H7O3, charge -1; SMILES O=C([O-])Cc1ccc(O)cc1
- NADPH [NADPH(4−)]: CHEBI:57783; formula C21H26N7O17P3, charge -4; SMILES NC(=O)C1=CN([C@@H]2O[C@H](COP(=O)([O-])OP(=O)([O-])OC[C@H]3O[C@@H](n4cnc5c(N)ncnc54)[C@H](OP(=O)([O-])[O-])[C@@H]3O)[C@@H](O)[C@H]2O)C=CC1
- O2 [dioxygen]: CHEBI:15379; formula O2, charge 0; SMILES O=O
- H(+) [hydron]: CHEBI:15378; formula H, charge 1; SMILES [H+]
Right side:
- homogentisate: CHEBI:16169; formula C8H7O4, charge -1; SMILES O=C([O-])Cc1cc(O)ccc1O
- NADP(+) [NADP(3−)]: CHEBI:58349; formula C21H25N7O17P3, charge -3; SMILES NC(=O)c1ccc[n+]([C@@H]2O[C@H](COP(=O)([O-])OP(=O)([O-])OC[C@H]3O[C@@H](n4cnc5c(N)ncnc54)[C@H](OP(=O)([O-])[O-])[C@@H]3O)[C@@H](O)[C@H]2O)c1
- H2O [water]: CHEBI:15377; formula H2O, charge 0; SMILES O
Reaction SMILES (left to right): O=C([O-])CC1=CC=C(O)C=C1.NC(=O)C1=CN([C@@H]2O[C@H](COP(=O)([O-])OP(=O)([O-])OC[C@H]3O[C@@H](N4C=NC5=C4N=CN=C5N)[C@H](OP(=O)([O-])[O-])[C@@H]3O)[C@@H](O)[C@H]2O)C=CC1.O=O.[H+]>>O=C([O-])CC1=CC(O)=CC=C1O.NC(=O)C1=CC=C[N+]([C@@H]2O[C@H](COP(=O)([O-])OP(=O)([O-])OC[C@H]3O[C@@H](N4C=NC5=C4N=CN=C5N)[C@H](OP(=O)([O-])[O-])[C@@H]3O)[C@@H](O)[C@H]2O)=C1.[H]O[H]
Status: approved, chemically balanced.
Gene Ontology function: GO:0018665 4-hydroxyphenylacetate 1-monooxygenase activity
Cross-references: MetaCyc 1.14.13.18-RXN; KEGG R02516

Literature: PMID:234937
